MNXR204427: reaction in the MetaNetX namespace

Reaction: Chloramphenicol 3-Glucuronide [side 1] = Chloramphenicol 3-Glucuronide [side 2]
Mass and charge balanced. Transport between compartments.
Compounds:
- Chloramphenicol 3-Glucuronide (MNXM1560574; vmhM:chlphncl_glc), C17H19Cl2N2O11, charge -1, SMILES O=C(O)[C@H]1O[C@@H](OC[C@@H](N=C([O-])C(Cl)Cl)[C@H](O)C2=CC=C([N+](=O)[O-])C=C2)[C@H](O)[C@@H](O)[C@@H]1O

The same reaction in each source database:
- VMH CHLPHNCL_GLCt: Chloramphenicol 3-Glucuronide [extracellular] => Chloramphenicol 3-Glucuronide [cytosol]
- VMH CHLPHNCL_GLCtex: Chloramphenicol 3-Glucuronide [extracellular] => Chloramphenicol 3-Glucuronide [periplasm]
